H2AC11 (Homo sapiens): relations recorded in PhosphoSitePlus

H2AC11 has its phosphorylation controlled by BUB1 [PMID 18669648, 20068231, 20929775, 21712546, 22071147, 22099307 and 12 more]; CSNK2A1 [PMID 34532094]; DCAF1 [PMID 18669648, 20068231, 20929775, 21712546, 22071147, 22099307 and 12 more]; RPS6KA5 [PMID 15010469, 16319397, 21406692, 28784805]; TRPM6 [PMID 15010469, 16319397, 21406692, 28784805]; VRK1 [PMID 18669648, 20068231, 20929775, 21712546, 22071147, 22099307 and 12 more].